5-chloro-5-deoxy-D-ribose (cpd23522) in ModelSEED biochemistry

formula C5H9ClO4, charge 0, mass 168.0; SMILES O=C[C@H](O)[C@H](O)[C@H](O)CCl; InChIKey KDUJLBVYFZOEJP-MROZADKFSA-N

MetaCyc CPD-12671

Formed in:
- H2O [inside] + ATP [inside] + 5-chloro-5-deoxy-D-ribose [outside] => ADP [inside] + Phosphate [inside] + H+ [inside] + 5-chloro-5-deoxy-D-ribose [inside] (rxn18402, EC 3.6.3.17)
- H2O + 5'-CIRP => Phosphate + 5-chloro-5-deoxy-D-ribose (rxn22073, EC 3.1.3.-)
Consumed in:
- NAD + 5-chloro-5-deoxy-D-ribose <=> NADH + H+ + 5-chloro-5-deoxy-D-ribono-gamma-lactone (rxn22070)